An enzyme

Reaction:
  (S)-reticuline + [reduced NADPH---hemoprotein reductase] + O2 = 1,2-dehydroreticuline + [oxidized NADPH---hemoprotein reductase] + 2 H2O

Reactions in KEGG:
  (S)-Reticuline + [Reduced NADPH---hemoprotein reductase] + Oxygen <=> 1,2-Dehydroreticuline + [Oxidized NADPH---hemoprotein reductase] + 2 H2O (R03833)

Substrates:
  (S)-reticuline; [reduced NADPH---hemoprotein reductase]; O2

Products:
  1,2-dehydroreticuline; [oxidized NADPH---hemoprotein reductase]; H2O

Pathways:
  Isoquinoline alkaloid biosynthesis (map00950)
  Metabolic pathways (map01100)
  Biosynthesis of secondary metabolites (map01110)

The enzyme described above: 1,2-dehydroreticuline synthase
EC 1.14.19.54
Class: Oxidoreductases > Acting on paired donors, with incorporation or reduction of molecular oxygen > With oxidation of a pair of donors resulting in the reduction of O2 to two molecules of water
Systematic name: (S)-reticuline,[reduced NADPH---hemoprotein reductase]:oxygen 1,2-oxidoreductase
Also called: STORR; CYP82Y2 (gene name); DRS (gene name)

Comment:
  A P-450 (heme-thiolate) cytochrome. The enzyme from Papaver rhoeas (field poppy) is specific for (S)-reticuline and does not act on the (R)-form. The enzyme from Papaver somniferum (opium poppy), which is involved in the biosynthesis of morphine and related alkaloids, forms a fusion protein with EC 1.5.1.27, 1,2-dehydroreticulinium reductase (NADPH), which catalyses the reduction of 1,2-dehydroreticuline to (R)-reticuline, thus forming an epimerase system that converts (S)-reticuline to (R)-reticuline.

Orthologs:
  1,2-dehydroreticuline synthase/reductase (REPI, K22093)

History:
  EC 1.14.19.54 created 2018

References:
  Hirata K et al. 1,2-Dehydroreticuline synthase, the branch point enzyme opening the morphinan biosynthetic pathway. Phytochemistry 65:1039-46 (2004) PMID:15110683
  Winzer T et al. Plant science. Morphinan biosynthesis in opium poppy requires a P450-oxidoreductase fusion protein. Science 349:309-12 (2015) PMID:26113639
  Farrow SC et al. Stereochemical inversion of (S)-reticuline by a cytochrome P450 fusion in opium poppy. Nat Chem Biol 11:728-32 (2015) PMID:26147354
